Haecon_GEMv05: Transport reactions (part 12 of 17)
Organism: Haemonchus contortus
3575 reactions and 234 genes.

2473. Transport of 13(S)-HPODE, Active (MAR10016)
   13(S)-HPODE [cytosol] + ATP [cytosol] + H2O [cytosol] => ADP [cytosol] + H+ [cytosol] + Pi [cytosol] + 13(S)-HPODE [extracellular]
   Evidence: PMID 9831619, 5555776, 23104810

2474. Transport of 13(S)-HPODE, Diffusion (MAR10017)
   13(S)-HPODE [cytosol] <=> 13(S)-HPODE [extracellular]

2475. Transport of 5(S)-HETE, Active Transport (MAR10018)
   5(S)-HETE [cytosol] + ATP [cytosol] + H2O [cytosol] => ADP [cytosol] + H+ [cytosol] + Pi [cytosol] + 5(S)-HETE [extracellular]
   Evidence: PMID 9831619, 5555776, 23104810

2476. Transport of 5(S)-HETE, Diffusion (MAR10019)
   5(S)-HETE [cytosol] <=> 5(S)-HETE [extracellular]

2477. Transport of Taurodeoxycholate (MAR10020)
   ATP [cytosol] + H2O [cytosol] + taurodeoxycholate [cytosol] => ADP [cytosol] + H+ [cytosol] + Pi [cytosol] + taurodeoxycholate [extracellular]
   Genes: V3C99_006669 or V3C99_010198 or V3C99_017265

2478. Transport of Prostaglandin A2, Intracellular (MAR10032)
   prostaglandin A2 [mitochondria] <=> prostaglandin A2 [cytosol]

2479. Transport of Prostaglandin A2, Intracellular (MAR10133)
   prostaglandin A2 [endoplasmic reticulum] <=> prostaglandin A2 [cytosol]

2480. Transport of Lipoxin A4, Proton Symport (MAR10136)
   H+ [cytosol] + lipoxin A4 [cytosol] <=> H+ [extracellular] + lipoxin A4 [extracellular]
   Evidence: PMID 7810593

2481. Transport of Lipoxin B4, Proton Symport (MAR10137)
   H+ [cytosol] + lipoxin B4 [cytosol] <=> H+ [extracellular] + lipoxin B4 [extracellular]
   Evidence: PMID 7810593

2482. Transport of Prostaglandin E3, Intracellular (MAR10139)
   prostaglandin E3 [nucleus] <=> prostaglandin E3 [cytosol]

2483. Transport of Anandamide, Diffusion (MAR10140)
   anandamide [cytosol] <=> anandamide [extracellular]
   Evidence: PMID 15979096, 15930521

2484. Transport of 5, 6-EET, Active Transport (MAR10141)
   5,6-EET [cytosol] + ATP [cytosol] + H2O [cytosol] => ADP [cytosol] + H+ [cytosol] + Pi [cytosol] + 5,6-EET [extracellular]
   Evidence: PMID 9831619, 5555776, 23104810

2485. Transport of 5, 6-EET, Diffusion (MAR10142)
   5,6-EET [cytosol] <=> 5,6-EET [extracellular]

2486. Transport of 8, 9-EET, Diffusion (MAR10143)
   8,9-EET [cytosol] <=> 8,9-EET [extracellular]

2487. Transport of 8, 9-EET, Active Transport (MAR10144)
   8,9-EET [cytosol] + ATP [cytosol] + H2O [cytosol] => ADP [cytosol] + H+ [cytosol] + Pi [cytosol] + 8,9-EET [extracellular]
   Evidence: PMID 9831619, 5555776, 23104810

2488. Transport of 9 (10)-Epome, Active Transport (MAR10148)
   9(10)-EpOME [cytosol] + ATP [cytosol] + H2O [cytosol] => ADP [cytosol] + H+ [cytosol] + Pi [cytosol] + 9(10)-EpOME [extracellular]
   Evidence: PMID 9831619, 5555776, 23104810

2489. Transport of 9 (10)-Epome, Diffusion (MAR10149)
   9(10)-EpOME [cytosol] <=> 9(10)-EpOME [extracellular]

2490. Transport of 12 (13)-Epome, FATP (MAR10150)
   12(13)-EpOME [cytosol] + ATP [cytosol] + H2O [cytosol] => ADP [cytosol] + H+ [cytosol] + Pi [cytosol] + 12(13)-EpOME [extracellular]
   Evidence: PMID 9831619, 5555776, 23104810

2491. Transport of 12 (13)-Epome, Diffusion (MAR10151)
   12(13)-EpOME [cytosol] <=> 12(13)-EpOME [extracellular]

2492. Transport of 6-Oxo-Prostaglandin F1Alpha, Intracellular (MAR10153)
   6-oxo-prostaglandin F1alpha [endoplasmic reticulum] <=> 6-oxo-prostaglandin F1alpha [cytosol]

2493. Transport of 5Beta-Cholestane-3Alpha, 7Alpha, 12Alpha, 24S, 25-Pentol, Active Transport (MAR10155)
   ATP [cytosol] + H2O [cytosol] + 5beta-cholestane-3alpha,7alpha,12alpha,24s,25-pentol [cytosol] => ADP [cytosol] + H+ [cytosol] + Pi [cytosol] + 5beta-cholestane-3alpha,7alpha,12alpha,24s,25-pentol [extracellular]
   Genes: V3C99_006669 or V3C99_010198 or V3C99_017265

2494. Active Transport of 8-Dehydrocholesterol (MAR10157)
   ATP [cytosol] + H2O [cytosol] + 8-Dehydrocholesterol [cytosol] => ADP [cytosol] + H+ [cytosol] + Pi [cytosol] + 8-Dehydrocholesterol [extracellular]

2495. Transport of 8-Dehydrocholesterol, Diffusion (MAR10158)
   8-Dehydrocholesterol [cytosol] <=> 8-Dehydrocholesterol [extracellular]

2496. Transport of Acetyl-Alanine (MAR10159)
   N-acetyl-L-alanine [cytosol] <=> N-acetyl-L-alanine [extracellular]

2497. Transport of N-Acetyl-L-Asparagine (MAR10160)
   N-acetyl-L-asparagine [cytosol] <=> N-acetyl-L-asparagine [extracellular]

2498. Transport for Beta-Hydroxy-Beta-Methylbutyrate (MAR10161)
   beta-hydroxy-beta-methylbutyrate [cytosol] <=> beta-hydroxy-beta-methylbutyrate [extracellular]

2499. Transport of 6-Trans-Leukotriene B4, Active Transport (MAR10163)
   6-trans-LTB4 [cytosol] + ATP [cytosol] + H2O [cytosol] => ADP [cytosol] + H+ [cytosol] + Pi [cytosol] + 6-trans-LTB4 [extracellular]
   Evidence: PMID 7966417

2500. Transport of Cis, Cis-11, 14-Eicosadienoyl Coenzyme A, Active Transport (MAR10166)
   ATP [cytosol] + H2O [cytosol] + Cis,Cis-11,14-Eicosadienoic Acid [cytosol] => ADP [cytosol] + H+ [cytosol] + Pi [cytosol] + Cis,Cis-11,14-Eicosadienoic Acid [extracellular]
   Evidence: PMID 24653705, 9831619, 5555776, 23104810

2501. Transport of Cis, Cis-11, 14-Eicosadienoyl Coenzyme A, Diffusion (MAR10167)
   Cis,Cis-11,14-Eicosadienoic Acid [cytosol] <=> Cis,Cis-11,14-Eicosadienoic Acid [extracellular]

2502. Transport of Androsterone Sulfate (MAR10169)
   androsterone sulfate [cytosol] <=> androsterone sulfate [extracellular]
   Evidence: PMID 20649839, 16317684

2503. Transport of 5, 12, 20-Trihete, Active Transport (MAR10170)
   5,12,20-TriHETE [cytosol] + ATP [cytosol] + H2O [cytosol] => ADP [cytosol] + H+ [cytosol] + Pi [cytosol] + 5,12,20-TriHETE [extracellular]
   Evidence: PMID 7966417

2504. Transport of Leukotriene B5, Active Transport (MAR10172)
   ATP [cytosol] + H2O [cytosol] + leukotriene B5 [cytosol] => ADP [cytosol] + H+ [cytosol] + Pi [cytosol] + leukotriene B5 [extracellular]
   Evidence: PMID 7966417

2505. Intracellular Transport of Cortisone (MAR10175)
   cortisone [endoplasmic reticulum] <=> cortisone [cytosol]
   Evidence: PMID 20649839, 16317684

2506. Extracellular Transport of Cortisone (MAR10174)
   cortisone [cytosol] <=> cortisone [extracellular]
   Evidence: PMID 20649839, 16317684

2507. Transport of Dodecanedioic Acid by FATP (MAR10176)
   ATP [cytosol] + H2O [cytosol] + Dodecanedioic Acid [cytosol] => ADP [cytosol] + H+ [cytosol] + Pi [cytosol] + Dodecanedioic Acid [extracellular]
   Evidence: PMID 24653705, 9831619, 5555776, 23104810

2508. Transport of Dodecanedioic Acid by Diffusion (MAR10177)
   Dodecanedioic Acid [cytosol] <=> Dodecanedioic Acid [extracellular]

2509. Transport of N-Formimidoyl-L-Glutamate (MAR10355)
   N-formimino-L-glutamate [cytosol] <=> N-formimino-L-glutamate [extracellular]

2510. Transport of Galactitol (MAR10356)
   galactitol [cytosol] <=> galactitol [extracellular]

2511. Transport of Glycerol-2-Phosphate (MAR10359)
   2 H+ [cytosol] + Glycerol 2-Phosphate [cytosol] <=> 2 H+ [extracellular] + Glycerol 2-Phosphate [extracellular]

2512. Transport of O-Propanoylcarnitine, Sodium Symport (MAR10367)
   O-propanoylcarnitine [cytosol] <=> O-propanoylcarnitine [extracellular]

2513. Transport of Hexadecanediocacid by FATP (MAR10368)
   ATP [cytosol] + H2O [cytosol] + Hexadecanediocacid [cytosol] => ADP [cytosol] + H+ [cytosol] + Pi [cytosol] + Hexadecanediocacid [extracellular]
   Evidence: PMID 24653705, 9831619, 5555776, 23104810

2514. Transport of Hexadecanediocacid by Diffusion (MAR10369)
   Hexadecanediocacid [cytosol] <=> Hexadecanediocacid [extracellular]
   Evidence: PMID 10331655, 11478366

2515. Transport of Homogentisate (MAR10370)
   homogentisate [cytosol] <=> homogentisate [extracellular]

2516. Transport of Homocitrulline (MAR10372)
   Homocitrulline [cytosol] <=> Homocitrulline [extracellular]

2517. 3- (3-Hydroxyphenyl)Propionate Transport via Proton Symport, Reversible into Caco 2 Cells (MAR10373)
   H+ [extracellular] + 3-(3-Hydroxy-Phenyl)Propionate [extracellular] <=> H+ [cytosol] + 3-(3-Hydroxy-Phenyl)Propionate [cytosol]
   Evidence: PMID 15479001, 12663291, 12739169

2518. 3-Hydroxyphenylpropionic Acid Uptake (MAR10470)
   3-Hydroxyphenylpropionic Acid (3-Hppa) [extracellular] <=> 3-(3-Hydroxy-Phenyl)Propionate [cytosol]
   Evidence: PMID 12904817, 12663291

2519. Transport of Hexanoate, Peroxisome (MAR10376)
   hexanoyl-CoA [peroxisome] <=> hexanoyl-CoA [cytosol]

2520. MAR00169
   hexanoyl-CoA [cytosol] <=> hexanoyl-CoA [mitochondria]
   Genes: V3C99_005162

2521. Transport of Hexanoate, Cytosol (MAR10375)
   hexanoyl-CoA [cytosol] <=> hexanoyl-CoA [extracellular]

2522. Transport of W-Carboxy Leukotriene B4, Active Transport (MAR10380)
   20-COOH-LTB4 [cytosol] + ATP [cytosol] + H2O [cytosol] => ADP [cytosol] + H+ [cytosol] + Pi [cytosol] + 20-COOH-LTB4 [extracellular]
   Evidence: PMID 7966417

2523. Transport of W-Hydroxyl Leukotriene B4, Intracellular Transport (MAR10382)
   20-OH-LTB4 [endoplasmic reticulum] + ATP [endoplasmic reticulum] + H2O [endoplasmic reticulum] => 20-OH-LTB4 [cytosol] + ADP [endoplasmic reticulum] + H+ [endoplasmic reticulum] + Pi [endoplasmic reticulum]
   Evidence: PMID 7966417

2524. Transport of W-Hydroxyl Leukotriene B4, Active Transport (MAR10381)
   20-OH-LTB4 [cytosol] + ATP [cytosol] + H2O [cytosol] => ADP [cytosol] + H+ [cytosol] + Pi [cytosol] + 20-OH-LTB4 [extracellular]
   Evidence: PMID 7966417

2525. Transport of L-Pipecolic Acid by Sodium Symport, Extracellular (MAR10384)
   Na+ [cytosol] + L-pipecolate [cytosol] <=> Na+ [extracellular] + L-pipecolate [extracellular]
   Evidence: PMID 7464982

2526. Transport of L-Pipecolic Acid by Sodium Symport, Intracellular (MAR10385)
   Na+ [cytosol] + L-pipecolate [cytosol] <=> L-pipecolate [peroxisome] + Na+ [peroxisome]
   Evidence: PMID 7464982

2527. Transport of Lathosterol, Energy Dependant (MAR10386)
   ATP [cytosol] + H2O [cytosol] + lathosterol [cytosol] => ADP [cytosol] + H+ [cytosol] + Pi [cytosol] + lathosterol [extracellular]

2528. Transport of Lathosterol, Diffusion (MAR10387)
   lathosterol [cytosol] <=> lathosterol [extracellular]

2529. Transport of (R)-Mevalonate (MAR10388)
   (R)-mevalonate [cytosol] <=> (R)-mevalonate [extracellular]
   Evidence: PMID 3643925

2530. Transport of Myo-Inositol 1-Phosphate, Proton Symport (MAR10389)
   H+ [extracellular] + inositol-1-phosphate [extracellular] <=> H+ [cytosol] + inositol-1-phosphate [cytosol]
   Evidence: PMID 8145081

2531. MAR08842
   inositol-1-phosphate [cytosol] <=> inositol-1-phosphate [nucleus]

2532. Transport of N- (Omega)-Hydroxyarginine, Diffusion (MAR10391)
   N-(omega)-hydroxyarginine [cytosol] <=> N-(omega)-hydroxyarginine [extracellular]

2533. Transport of Phenylacetate by Diffusion (MAR10393)
   phenylacetate [cytosol] <=> phenylacetate [extracellular]

2534. Transport of Erythro-5-Hydroxy-L-Lysinium, Diffusion (MAR10394)
   L-hydroxylysine [cytosol] <=> L-hydroxylysine [extracellular]

2535. Transport of O-Phospho-L-Serine, Diffusion (MAR10396)
   3-phosphoserine [cytosol] <=> 3-phosphoserine [extracellular]

2536. Transport of L-Saccharopinate, Intracellular (MAR10397)
   saccharopine [cytosol] <=> saccharopine [mitochondria]

2537. Transport of L-Saccharopinate, Extracellular (MAR10398)
   saccharopine [cytosol] <=> saccharopine [extracellular]

2538. Transport of Sebacic Acid by Diffusion (MAR10399)
   Sebacicacid [cytosol] <=> Sebacicacid [extracellular]
   Evidence: PMID 20086080, 16829065, 19801636, 10446294

2539. Transport of Suberic Acid by Diffusion (MAR10400)
   Suberic Acid [cytosol] <=> Suberic Acid [extracellular]
   Evidence: PMID 20086080, 16829065, 19801636, 10446294

2540. Transport of Cis-5, 8-Tetradecadienoic Acid, Active Transport (MAR10401)
   ATP [cytosol] + H2O [cytosol] + Cia-5,8, Tetradecadienoic Acid [cytosol] => ADP [cytosol] + H+ [cytosol] + Pi [cytosol] + Cia-5,8, Tetradecadienoic Acid [extracellular]
   Evidence: PMID 24653705, 9831619, 5555776, 23104810

2541. Transport of Cis-5, 8-Tetradecadienoic Acid, Diffusion (MAR10402)
   Cia-5,8, Tetradecadienoic Acid [cytosol] <=> Cia-5,8, Tetradecadienoic Acid [extracellular]

2542. Transport of L-Threonate by Active Transport (MAR10404)
   ATP [cytosol] + H2O [cytosol] + threonate [cytosol] => ADP [cytosol] + H+ [cytosol] + Pi [cytosol] + threonate [extracellular]
   Evidence: PMID 10420182

2543. Transport of Thromboxane B2 (MAR10407)
   ATP [cytosol] + H2O [cytosol] + thromboxane B2 [cytosol] => ADP [cytosol] + H+ [cytosol] + Pi [cytosol] + thromboxane B2 [extracellular]
   Evidence: PMID 15070098

2544. Transport of Urocanate (MAR10408)
   urocanate [cytosol] <=> urocanate [extracellular]

2545. Transport of W-Hydroxyl Arachidonic Acid, Intracellular (MAR10411)
   10-HETE [endoplasmic reticulum] + ATP [endoplasmic reticulum] + H2O [endoplasmic reticulum] => 10-HETE [cytosol] + ADP [endoplasmic reticulum] + H+ [endoplasmic reticulum] + Pi [endoplasmic reticulum]
   Evidence: PMID 24653705, 9831619, 5555776, 23104810

2546. Transport of W-Hydroxyl Arachidonic Acid, Active Transport (MAR10409)
   10-HETE [cytosol] + ATP [cytosol] + H2O [cytosol] => ADP [cytosol] + H+ [cytosol] + Pi [cytosol] + 10-HETE [extracellular]
   Evidence: PMID 24653705, 9831619, 5555776, 23104810

2547. Transport of Acetyl Isoleucine, Intracellular (MAR10413)
   Acetyl Isoleucine (Chemspider Id: 9964364) [mitochondria] <=> Acetyl Isoleucine (Chemspider Id: 9964364) [cytosol]

2548. Transport of Acetyl Isoleucine, Extracellular (MAR10414)
   Acetyl Isoleucine (Chemspider Id: 9964364) [cytosol] <=> Acetyl Isoleucine (Chemspider Id: 9964364) [extracellular]

2549. Transport of Acetyl Leucine, Intracellular (MAR10417)
   N-Acetylleucine [mitochondria] <=> N-Acetylleucine [cytosol]

2550. Transport of Acetyl Leucine, Extracellular (MAR10418)
   N-Acetylleucine [cytosol] <=> N-Acetylleucine [extracellular]

2551. Transport of Acetyl Homoserine, Intracellular (MAR10420)
   Acetylhomoserine [mitochondria] <=> Acetylhomoserine [cytosol]

2552. Transport of Acetyl Homoserine, Extracellular (MAR10421)
   Acetylhomoserine [cytosol] <=> Acetylhomoserine [extracellular]

2553. Transport of Phenylacetylglycine, Extracellular (MAR10423)
   Phenylacetylglycine_phacgly [cytosol] <=> Phenylacetylglycine_phacgly [extracellular]

2554. Transport of Estriol (MAR10425)
   ATP [cytosol] + estriol [cytosol] + H2O [cytosol] => ADP [cytosol] + estriol [extracellular] + H+ [cytosol] + Pi [cytosol]
   Evidence: PMID 19489700

2555. Intracellular Transport of Lysophosphatidic Acid (MAR10456)
   Lysophosphatidic Acid [peroxisome] <=> Lysophosphatidic Acid [cytosol]

2556. Indole Uptake into the Liver (MAR10463)
   Indole [extracellular] => Indole [cytosol]
   Evidence: PMID 21343587

2557. P-Cresol Uptake into the Liver (MAR10465)
   P-Cresol [extracellular] => P-Cresol [cytosol]
   Evidence: PMID 21343587

2558. Secretion of P-Cresol Sulfate (MAR10466)
   P-Cresol Sulfate [cytosol] <=> P-Cresol Sulfate [extracellular]
   Evidence: PMID 21343587

2559. 3-Hydroxycinnamic Acid Uptake (MAR10468)
   3-Hydroxycinnamic Acid [extracellular] <=> 3-Hydroxycinnamic Acid [cytosol]
   Evidence: PMID 12904817, 12663291

2560. Transport of Trehalose, Reversible (MAR10481)
   trehalose [extracellular] <=> trehalose [cytosol]
   Evidence: PMID 12065209

2561. Transport of 16Alpha-Hydroxyestrone (MAR10482)
   16alpha-hydroxyestrone [cytosol] <=> 16alpha-hydroxyestrone [extracellular]
   Evidence: PMID 24870542

2562. Transport of Retinal (MAR10483)
   retinal [cytosol] <=> retinal [extracellular]
   Evidence: PMID 24870542

2563. Transport of Maltotetraose, Reversible (MAR10484)
   maltotetraose [extracellular] <=> maltotetraose [cytosol]
   Evidence: PMID 24870542

2564. Transport of 6,7-Dihydrobiopterin (MAR10488)
   dihydrobiopterin [cytosol] <=> dihydrobiopterin [extracellular]
   Evidence: PMID 24870542

2565. Transport of AlaArgCys, Extracellular (MAR10739)
   H+ [extracellular] + Alanyl-Arginyl-Cysteine [extracellular] <=> H+ [cytosol] + Alanyl-Arginyl-Cysteine [cytosol]
   Genes: V3C99_005060

2566. Transport of AlaArgGly, Extracellular (MAR10740)
   H+ [extracellular] + Alanyl-Arginyl-Glycine [extracellular] <=> H+ [cytosol] + Alanyl-Arginyl-Glycine [cytosol]
   Genes: V3C99_005060

2567. Transport of AlaAsnLeu, Extracellular (MAR10741)
   H+ [extracellular] + Alanyl-Asparaginyl-Leucine [extracellular] <=> H+ [cytosol] + Alanyl-Asparaginyl-Leucine [cytosol]
   Genes: V3C99_005060

2568. Transport of AlaGlyLys, Extracellular (MAR10742)
   H+ [extracellular] + Alanyl-Glycyl-Lysine [extracellular] <=> H+ [cytosol] + Alanyl-Glycyl-Lysine [cytosol]
   Genes: V3C99_005060

2569. Transport of AlaHisAla, Extracellular (MAR10743)
   H+ [extracellular] + Alanyl-Histidyl-Alanine [extracellular] <=> H+ [cytosol] + Alanyl-Histidyl-Alanine [cytosol]
   Genes: V3C99_005060

2570. Transport of AlaLysThr, Extracellular (MAR10744)
   H+ [extracellular] + Alanyl-Lysine-Threonine [extracellular] <=> H+ [cytosol] + Alanyl-Lysine-Threonine [cytosol]
   Genes: V3C99_005060

2571. Transport of ArgAlaAla, Extracellular (MAR10745)
   H+ [extracellular] + Arginyl-Alanyl-Alanine [extracellular] <=> H+ [cytosol] + Arginyl-Alanyl-Alanine [cytosol]
   Genes: V3C99_005060

2572. Transport of ArgAlaPhe, Extracellular (MAR10746)
   H+ [extracellular] + Arginyl-Alanine-Phenylalanine [extracellular] <=> H+ [cytosol] + Arginyl-Alanine-Phenylalanine [cytosol]
   Genes: V3C99_005060

2573. Transport of ArgAlaThr, Extracellular (MAR10747)
   H+ [extracellular] + Arginyl-Alanyl-Threonine [extracellular] <=> H+ [cytosol] + Arginyl-Alanyl-Threonine [cytosol]
   Genes: V3C99_005060

2574. Transport of ArgArg, Extracellular (MAR10748)
   H+ [extracellular] + Arginyl-Arginine [extracellular] <=> H+ [cytosol] + Arginyl-Arginine [cytosol]
   Genes: V3C99_005060

2575. Transport of ArgArgLys, Extracellular (MAR10749)
   H+ [extracellular] + Arginyl-Arginyl-Lysine [extracellular] <=> H+ [cytosol] + Arginyl-Arginyl-Lysine [cytosol]
   Genes: V3C99_005060

2576. Transport of ArgArgMet, Extracellular (MAR10750)
   H+ [extracellular] + Arginyl-Arginyl-Metheonine [extracellular] <=> H+ [cytosol] + Arginyl-Arginyl-Metheonine [cytosol]
   Genes: V3C99_005060

2577. Transport of ArgCysGly, Extracellular (MAR10751)
   H+ [extracellular] + Arginyl-Cystinyl-Glycine [extracellular] <=> H+ [cytosol] + Arginyl-Cystinyl-Glycine [cytosol]
   Genes: V3C99_005060

2578. Transport of ArgCysSer, Extracellular (MAR10752)
   H+ [extracellular] + Arginyl-Cystinyl-Serine [extracellular] <=> H+ [cytosol] + Arginyl-Cystinyl-Serine [cytosol]
   Genes: V3C99_005060

2579. Transport of ArgGluGlu, Extracellular (MAR10753)
   H+ [extracellular] + Arginyl-Glutamyl-Glutamate [extracellular] <=> H+ [cytosol] + Arginyl-Glutamyl-Glutamate [cytosol]
   Genes: V3C99_005060

2580. Transport of ArgGluPro, Extracellular (MAR10754)
   H+ [extracellular] + Arginyl-Glutamyl-Proline [extracellular] <=> H+ [cytosol] + Arginyl-Glutamyl-Proline [cytosol]
   Genes: V3C99_005060

2581. Transport of ArgGlyGly, Extracellular (MAR10755)
   H+ [extracellular] + Arginyl-Glycyl-Glycine [extracellular] <=> H+ [cytosol] + Arginyl-Glycyl-Glycine [cytosol]
   Genes: V3C99_005060

2582. Transport of ArgHisThr, Extracellular (MAR10756)
   H+ [extracellular] + Arginyl-Histidyl-Threonine [extracellular] <=> H+ [cytosol] + Arginyl-Histidyl-Threonine [cytosol]
   Genes: V3C99_005060

2583. Transport of ArgLeuPhe, Extracellular (MAR10757)
   H+ [extracellular] + Arginyl-Leucyl-Phenylalanine [extracellular] <=> H+ [cytosol] + Arginyl-Leucyl-Phenylalanine [cytosol]
   Genes: V3C99_005060

2584. Transport of ArgLysAsp, Extracellular (MAR10758)
   H+ [extracellular] + Arginyl-Lysyl-Aspartate [extracellular] <=> H+ [cytosol] + Arginyl-Lysyl-Aspartate [cytosol]
   Genes: V3C99_005060

2585. Transport of ArgPheArg, Extracellular (MAR10759)
   H+ [extracellular] + Arginyl-Phenylalanine-Arginine [extracellular] <=> H+ [cytosol] + Arginyl-Phenylalanine-Arginine [cytosol]
   Genes: V3C99_005060

2586. Transport of ArgProMet, Extracellular (MAR10760)
   H+ [extracellular] + Arginyl-Prolyl-Methionine [extracellular] <=> H+ [cytosol] + Arginyl-Prolyl-Methionine [cytosol]
   Genes: V3C99_005060

2587. Transport of ArgProThr, Extracellular (MAR10761)
   H+ [extracellular] + Arginyl-Prolyl-Threonine [extracellular] <=> H+ [cytosol] + Arginyl-Prolyl-Threonine [cytosol]
   Genes: V3C99_005060

2588. Transport of ArgSerSer, Extracellular (MAR10762)
   H+ [extracellular] + Arginyl-Seryl-Serine [extracellular] <=> H+ [cytosol] + Arginyl-Seryl-Serine [cytosol]
   Genes: V3C99_005060

2589. Transport of ArgTyrVal, Extracellular (MAR10763)
   H+ [extracellular] + Arginyl-Tyrosyl-Valine [extracellular] <=> H+ [cytosol] + Arginyl-Tyrosyl-Valine [cytosol]
   Genes: V3C99_005060

2590. Transport of ArgValCys, Extracellular (MAR10764)
   H+ [extracellular] + Arginyl-Valyl-Cysteine [extracellular] <=> H+ [cytosol] + Arginyl-Valyl-Cysteine [cytosol]
   Genes: V3C99_005060

2591. Transport of ArgValTrp, Extracellular (MAR10765)
   H+ [extracellular] + Arginyl-Valyl-Tryptophan [extracellular] <=> H+ [cytosol] + Arginyl-Valyl-Tryptophan [cytosol]
   Genes: V3C99_005060

2592. Transport of AsnAsnArg, Extracellular (MAR10766)
   H+ [extracellular] + Asparaginyl-Asparaginyl-Arginine [extracellular] <=> H+ [cytosol] + Asparaginyl-Asparaginyl-Arginine [cytosol]
   Genes: V3C99_005060

2593. Transport of AsnCysCys, Extracellular (MAR10767)
   H+ [extracellular] + Asparaginyl-Cysteinyl-Cysteine [extracellular] <=> H+ [cytosol] + Asparaginyl-Cysteinyl-Cysteine [cytosol]
   Genes: V3C99_005060

2594. Transport of AsnMetPro, Extracellular (MAR10768)
   H+ [extracellular] + Asparaginyl-Methionyl-Proline [extracellular] <=> H+ [cytosol] + Asparaginyl-Methionyl-Proline [cytosol]
   Genes: V3C99_005060

2595. Transport of AsnPheAsp, Extracellular (MAR10769)
   H+ [extracellular] + Asparaginyl-Phenylalanyl-Aspartate [extracellular] <=> H+ [cytosol] + Asparaginyl-Phenylalanyl-Aspartate [cytosol]
   Genes: V3C99_005060

2596. Transport of AsnPheCys, Extracellular (MAR10770)
   H+ [extracellular] + Asparaginyl-Phenylalanyl-Cysteine [extracellular] <=> H+ [cytosol] + Asparaginyl-Phenylalanyl-Cysteine [cytosol]
   Genes: V3C99_005060

2597. Transport of AsnTyrGly, Extracellular (MAR10771)
   H+ [extracellular] + Asparaginyl-Tyrosyl-Glycine [extracellular] <=> H+ [cytosol] + Asparaginyl-Tyrosyl-Glycine [cytosol]
   Genes: V3C99_005060

2598. Transport of AsnTyrPhe, Extracellular (MAR10772)
   H+ [extracellular] + Asparaginyl-Tyrosyl-Phenylalanine [extracellular] <=> H+ [cytosol] + Asparaginyl-Tyrosyl-Phenylalanine [cytosol]
   Genes: V3C99_005060

2599. Transport of AsnTyrThr, Extracellular (MAR10773)
   H+ [extracellular] + Asparaginyl-Tyrosyl-Threonine [extracellular] <=> H+ [cytosol] + Asparaginyl-Tyrosyl-Threonine [cytosol]
   Genes: V3C99_005060

2600. Transport of AspAlaArg, Extracellular (MAR10774)
   H+ [extracellular] + Asparaginyl-Alanyl-Arginine [extracellular] <=> H+ [cytosol] + Asparaginyl-Alanyl-Arginine [cytosol]
   Genes: V3C99_005060

2601. Transport of AspAsnGlu, Extracellular (MAR10775)
   H+ [extracellular] + Aspartyl-Asparaginyl-Glutamate [extracellular] <=> H+ [cytosol] + Aspartyl-Asparaginyl-Glutamate [cytosol]
   Genes: V3C99_005060

2602. Transport of AspGlu, Extracellular (MAR10776)
   H+ [extracellular] + Aspartyl-Glutamate [extracellular] <=> H+ [cytosol] + Aspartyl-Glutamate [cytosol]
   Genes: V3C99_005060

2603. Transport of AspGluPro, Extracellular (MAR10777)
   H+ [extracellular] + Aspartyl-Glutamyl-Proline [extracellular] <=> H+ [cytosol] + Aspartyl-Glutamyl-Proline [cytosol]
   Genes: V3C99_005060

2604. Transport of AspGluTrp, Extracellular (MAR10778)
   H+ [extracellular] + Aspartyl-Glutamyl-Tryptophan [extracellular] <=> H+ [cytosol] + Aspartyl-Glutamyl-Tryptophan [cytosol]
   Genes: V3C99_005060

2605. Transport of AspHisCys, Extracellular (MAR10779)
   H+ [extracellular] + Aspartyl-Histidyl-Cysteine [extracellular] <=> H+ [cytosol] + Aspartyl-Histidyl-Cysteine [cytosol]
   Genes: V3C99_005060

2606. Transport of AspHisPro, Extracellular (MAR10780)
   H+ [extracellular] + Aspartyl-Histidyl-Proline [extracellular] <=> H+ [cytosol] + Aspartyl-Histidyl-Proline [cytosol]
   Genes: V3C99_005060

2607. Transport of AspLysGlu, Extracellular (MAR10781)
   H+ [extracellular] + Aspartyl-Lysyl-Glutamate [extracellular] <=> H+ [cytosol] + Aspartyl-Lysyl-Glutamate [cytosol]
   Genes: V3C99_005060

2608. Transport of AspLysHis, Extracellular (MAR10782)
   H+ [extracellular] + Aspartyl-Lysyl-Histidine [extracellular] <=> H+ [cytosol] + Aspartyl-Lysyl-Histidine [cytosol]
   Genes: V3C99_005060

2609. Transport of AspMetAsp, Extracellular (MAR10783)
   H+ [extracellular] + Aspartyl-Methionyl-Aspartate [extracellular] <=> H+ [cytosol] + Aspartyl-Methionyl-Aspartate [cytosol]
   Genes: V3C99_005060

2610. Transport of AspProLys, Extracellular (MAR10784)
   H+ [extracellular] + Aspartyl-Prolyl-Lysine [extracellular] <=> H+ [cytosol] + Aspartyl-Prolyl-Lysine [cytosol]
   Genes: V3C99_005060

2611. Transport of AspValAsn, Extracellular (MAR10785)
   H+ [extracellular] + Aspartyl-Valyl-Asparagine [extracellular] <=> H+ [cytosol] + Aspartyl-Valyl-Asparagine [cytosol]
   Genes: V3C99_005060

2612. Transport of CysAsnMet, Extracellular (MAR10786)
   H+ [extracellular] + Cystyl-Asparaginyl-Methionine [extracellular] <=> H+ [cytosol] + Cystyl-Asparaginyl-Methionine [cytosol]
   Genes: V3C99_005060

2613. Transport of CysAspPhe, Extracellular (MAR10787)
   H+ [extracellular] + Cystyl-Aspartyl-Phenylalanine [extracellular] <=> H+ [cytosol] + Cystyl-Aspartyl-Phenylalanine [cytosol]
   Genes: V3C99_005060

2614. Transport of CysCys, Extracellular (MAR10788)
   H+ [extracellular] + Cystyl-Cysteine [extracellular] <=> H+ [cytosol] + Cystyl-Cysteine [cytosol]
   Genes: V3C99_005060

2615. Transport of CysGlnMet, Extracellular (MAR10789)
   H+ [extracellular] + Cystyl-Glutaminyl-Methionine [extracellular] <=> H+ [cytosol] + Cystyl-Glutaminyl-Methionine [cytosol]
   Genes: V3C99_005060

2616. Transport of CysGluHis, Extracellular (MAR10790)
   H+ [extracellular] + Cystyl-Glutamyl-Histidine [extracellular] <=> H+ [cytosol] + Cystyl-Glutamyl-Histidine [cytosol]
   Genes: V3C99_005060

2617. Transport of CysGluTrp, Extracellular (MAR10791)
   H+ [extracellular] + Cystyl-Glutamyl-Tryptophan [extracellular] <=> H+ [cytosol] + Cystyl-Glutamyl-Tryptophan [cytosol]
   Genes: V3C99_005060

2618. Transport of CysLeuThr, Extracellular (MAR10792)
   H+ [extracellular] + Cystyl-Leucyl-Threonine [extracellular] <=> H+ [cytosol] + Cystyl-Leucyl-Threonine [cytosol]
   Genes: V3C99_005060

2619. Transport of CysSerMet, Extracellular (MAR10793)
   H+ [extracellular] + Cystyl-Seryl-Methionine [extracellular] <=> H+ [cytosol] + Cystyl-Seryl-Methionine [cytosol]
   Genes: V3C99_005060

2620. Transport of CysTyrAsn, Extracellular (MAR10794)
   H+ [extracellular] + Cystyl-Tyrosyl-Asparagine [extracellular] <=> H+ [cytosol] + Cystyl-Tyrosyl-Asparagine [cytosol]
   Genes: V3C99_005060

2621. Transport of GlnAsnGln, Extracellular (MAR10795)
   H+ [extracellular] + Glutaminyl-Asparaginyl-Glutamine [extracellular] <=> H+ [cytosol] + Glutaminyl-Asparaginyl-Glutamine [cytosol]
   Genes: V3C99_005060

2622. Transport of GlnHisHis, Extracellular (MAR10796)
   H+ [extracellular] + Glutaminyl-Histidyl-Histidine [extracellular] <=> H+ [cytosol] + Glutaminyl-Histidyl-Histidine [cytosol]
   Genes: V3C99_005060

2623. Transport of GlnHisLys, Extracellular (MAR10797)
   H+ [extracellular] + Glutaminyl-Histidyl-Lysine [extracellular] <=> H+ [cytosol] + Glutaminyl-Histidyl-Lysine [cytosol]
   Genes: V3C99_005060

2624. Transport of GlnLysLys, Extracellular (MAR10798)
   H+ [extracellular] + Glutaminyl-Lysyl-Lysine [extracellular] <=> H+ [cytosol] + Glutaminyl-Lysyl-Lysine [cytosol]
   Genes: V3C99_005060

2625. Transport of GlnLysTrp, Extracellular (MAR10799)
   H+ [extracellular] + Glutaminyl-Lysyl-Tryptophan [extracellular] <=> H+ [cytosol] + Glutaminyl-Lysyl-Tryptophan [cytosol]
   Genes: V3C99_005060

2626. Transport of GlnProGlu, Extracellular (MAR10800)
   H+ [extracellular] + Glutaminyl-Prolyl-Glutamate [extracellular] <=> H+ [cytosol] + Glutaminyl-Prolyl-Glutamate [cytosol]
   Genes: V3C99_005060

2627. Transport of GlnTrpGlu, Extracellular (MAR10801)
   H+ [extracellular] + Glutaminyl-Tryptophanyl-Glutamate [extracellular] <=> H+ [cytosol] + Glutaminyl-Tryptophanyl-Glutamate [cytosol]
   Genes: V3C99_005060

2628. Transport of GlnTyrLeu, Extracellular (MAR10802)
   H+ [extracellular] + Glutaminyl-Tyrosyl-Leucine [extracellular] <=> H+ [cytosol] + Glutaminyl-Tyrosyl-Leucine [cytosol]
   Genes: V3C99_005060

2629. Transport of GluArgLeu, Extracellular (MAR10803)
   H+ [extracellular] + Glutaminyl-Arginyl-Leucine [extracellular] <=> H+ [cytosol] + Glutaminyl-Arginyl-Leucine [cytosol]
   Genes: V3C99_005060

2630. Transport of GluAsnLeu, Extracellular (MAR10804)
   H+ [extracellular] + Glutaminyl-Asparaginyl-Leucine [extracellular] <=> H+ [cytosol] + Glutaminyl-Asparaginyl-Leucine [cytosol]
   Genes: V3C99_005060

2631. Transport of GluGlu, Extracellular (MAR10805)
   H+ [extracellular] + Glutamyl-Glutamate [extracellular] <=> H+ [cytosol] + Glutamyl-Glutamate [cytosol]
   Genes: V3C99_005060

2632. Transport of GluIleLys, Extracellular (MAR10806)
   H+ [extracellular] + Glutamyl-Isoleucyl-Lysine [extracellular] <=> H+ [cytosol] + Glutamyl-Isoleucyl-Lysine [cytosol]
   Genes: V3C99_005060

2633. Transport of GluLeu, Extracellular (MAR10807)
   H+ [extracellular] + Glutamyl-Leucine [extracellular] <=> H+ [cytosol] + Glutamyl-Leucine [cytosol]
   Genes: V3C99_005060

2634. Transport of GluMet, Extracellular (MAR10808)
   H+ [extracellular] + Glutamyl-Methionine [extracellular] <=> H+ [cytosol] + Glutamyl-Methionine [cytosol]
   Genes: V3C99_005060

2635. Transport of GluMetHis, Extracellular (MAR10809)
   H+ [extracellular] + Glutamyl-Methioninyl-Histidine [extracellular] <=> H+ [cytosol] + Glutamyl-Methioninyl-Histidine [cytosol]
   Genes: V3C99_005060

2636. Transport of GluThr, Extracellular (MAR10810)
   H+ [extracellular] + Glutamyl-Threonine [extracellular] <=> H+ [cytosol] + Glutamyl-Threonine [cytosol]
   Genes: V3C99_005060

2637. Transport of GluThrLys, Extracellular (MAR10811)
   H+ [extracellular] + Glutamyl-Threonyl-Lysine [extracellular] <=> H+ [cytosol] + Glutamyl-Threonyl-Lysine [cytosol]
   Genes: V3C99_005060

2638. Transport of GluTrpAla, Extracellular (MAR10812)
   H+ [extracellular] + Glutamyl-Tryptophanyl-Alanine [extracellular] <=> H+ [cytosol] + Glutamyl-Tryptophanyl-Alanine [cytosol]
   Genes: V3C99_005060

2639. Transport of GlyHisAsn, Extracellular (MAR10813)
   H+ [extracellular] + Glycyl-Histidyl-Asparagine [extracellular] <=> H+ [cytosol] + Glycyl-Histidyl-Asparagine [cytosol]
   Genes: V3C99_005060

2640. Transport of GlyHisLys, Extracellular (MAR10814)
   H+ [extracellular] + Glycyl-Histidyl-Lysine [extracellular] <=> H+ [cytosol] + Glycyl-Histidyl-Lysine [cytosol]
   Genes: V3C99_005060

2641. Transport of GlyLysCys, Extracellular (MAR10815)
   H+ [extracellular] + Glycyl-Lysyl-Cysteine [extracellular] <=> H+ [cytosol] + Glycyl-Lysyl-Cysteine [cytosol]
   Genes: V3C99_005060

2642. Transport of GlyLysPhe, Extracellular (MAR10816)
   H+ [extracellular] + Glycyl-Lysyl-Phenylalanine [extracellular] <=> H+ [cytosol] + Glycyl-Lysyl-Phenylalanine [cytosol]
   Genes: V3C99_005060

2643. Transport of GlyTyrLys, Extracellular (MAR10817)
   H+ [extracellular] + Glycyl-Tyrosyl-Lysine [extracellular] <=> H+ [cytosol] + Glycyl-Tyrosyl-Lysine [cytosol]
   Genes: V3C99_005060

2644. Transport of GlyValHis, Extracellular (MAR10818)
   H+ [extracellular] + Glycyl-Valyl-Histidine [extracellular] <=> H+ [cytosol] + Glycyl-Valyl-Histidine [cytosol]
   Genes: V3C99_005060

2645. Transport of HisArgCys, Extracellular (MAR10819)
   H+ [extracellular] + Histidyl-Arginyl-Cysteine [extracellular] <=> H+ [cytosol] + Histidyl-Arginyl-Cysteine [cytosol]
   Genes: V3C99_005060

2646. Transport of HisArgSer, Extracellular (MAR10820)
   H+ [extracellular] + Histidyl-Arginyl-Serine [extracellular] <=> H+ [cytosol] + Histidyl-Arginyl-Serine [cytosol]
   Genes: V3C99_005060

2647. Transport of HisAsp, Extracellular (MAR10821)
   H+ [extracellular] + Histidyl-Aspartate [extracellular] <=> H+ [cytosol] + Histidyl-Aspartate [cytosol]
   Genes: V3C99_005060

2648. Transport of HisCysCys, Extracellular (MAR10822)
   H+ [extracellular] + Histidyl-Cystyl-Cysteine [extracellular] <=> H+ [cytosol] + Histidyl-Cystyl-Cysteine [cytosol]
   Genes: V3C99_005060

2649. Transport of HisGlnAla, Extracellular (MAR10823)
   H+ [extracellular] + Histidyl-Glutaminyl-Alanine [extracellular] <=> H+ [cytosol] + Histidyl-Glutaminyl-Alanine [cytosol]
   Genes: V3C99_005060

2650. Transport of HisGlu, Extracellular (MAR10824)
   H+ [extracellular] + Histidyl-Glutamate [extracellular] <=> H+ [cytosol] + Histidyl-Glutamate [cytosol]
   Genes: V3C99_005060

2651. Transport of HisGluGln, Extracellular (MAR10825)
   H+ [extracellular] + Histidyl-Glutamyl-Glutamine [extracellular] <=> H+ [cytosol] + Histidyl-Glutamyl-Glutamine [cytosol]
   Genes: V3C99_005060

2652. Transport of HisGlyLys, Extracellular (MAR10826)
   H+ [extracellular] + Histidyl-Lysyl-Lysine [extracellular] <=> H+ [cytosol] + Histidyl-Lysyl-Lysine [cytosol]
   Genes: V3C99_005060

2653. Transport of HisHisLys, Extracellular (MAR10827)
   H+ [extracellular] + Histidyl-Histidyl-Lysine [extracellular] <=> H+ [cytosol] + Histidyl-Histidyl-Lysine [cytosol]
   Genes: V3C99_005060

2654. Transport of HisLysAla, Extracellular (MAR10828)
   H+ [extracellular] + Histidyl-Lysyl-Alanine [extracellular] <=> H+ [cytosol] + Histidyl-Lysyl-Alanine [cytosol]
   Genes: V3C99_005060

2655. Transport of HisLysGlu, Extracellular (MAR10829)
   H+ [extracellular] + Histidyl-Lysyl-Glutamate [extracellular] <=> H+ [cytosol] + Histidyl-Lysyl-Glutamate [cytosol]
   Genes: V3C99_005060

2656. Transport of HisLysIle, Extracellular (MAR10830)
   H+ [extracellular] + Histidyl-Lysyl-Isoleucine [extracellular] <=> H+ [cytosol] + Histidyl-Lysyl-Isoleucine [cytosol]
   Genes: V3C99_005060

2657. Transport of HisLysThr, Extracellular (MAR10831)
   H+ [extracellular] + Histidyl-Lysyl-Threonine [extracellular] <=> H+ [cytosol] + Histidyl-Lysyl-Threonine [cytosol]
   Genes: V3C99_005060

2658. Transport of HisLysVal, Extracellular (MAR10832)
   H+ [extracellular] + Histidyl-Lysyl-Valine [extracellular] <=> H+ [cytosol] + Histidyl-Lysyl-Valine [cytosol]
   Genes: V3C99_005060

2659. Transport of HisMet, Extracellular (MAR10833)
   H+ [extracellular] + Histidyl-Methionine [extracellular] <=> H+ [cytosol] + Histidyl-Methionine [cytosol]
   Genes: V3C99_005060

2660. Transport of HisMetGln, Extracellular (MAR10834)
   H+ [extracellular] + Histidyl-Methionyl-Glutamine [extracellular] <=> H+ [cytosol] + Histidyl-Methionyl-Glutamine [cytosol]
   Genes: V3C99_005060

2661. Transport of HisPheArg, Extracellular (MAR10835)
   H+ [extracellular] + Histidyl-Phenylalanyl-Arginine [extracellular] <=> H+ [cytosol] + Histidyl-Phenylalanyl-Arginine [cytosol]
   Genes: V3C99_005060

2662. Transport of HisProLys, Extracellular (MAR10836)
   H+ [extracellular] + Histidyl-Prolyl-Lysine [extracellular] <=> H+ [cytosol] + Histidyl-Prolyl-Lysine [cytosol]
   Genes: V3C99_005060

2663. Transport of HisTrpHis, Extracellular (MAR10837)
   H+ [extracellular] + Histidyl-Tryptophanyl-Histidine [extracellular] <=> H+ [cytosol] + Histidyl-Tryptophanyl-Histidine [cytosol]
   Genes: V3C99_005060

2664. Transport of IleArgIle, Extracellular (MAR10838)
   H+ [extracellular] + Isoleucyl-Arginyl-Isoleucine [extracellular] <=> H+ [cytosol] + Isoleucyl-Arginyl-Isoleucine [cytosol]
   Genes: V3C99_005060

2665. Transport of IleAsnHis, Extracellular (MAR10839)
   H+ [extracellular] + Isoleucyl-Asparaginyl-Histidine [extracellular] <=> H+ [cytosol] + Isoleucyl-Asparaginyl-Histidine [cytosol]
   Genes: V3C99_005060

2666. Transport of IleAsp, Extracellular (MAR10840)
   H+ [extracellular] + Isolecyl-Aspartate [extracellular] <=> H+ [cytosol] + Isolecyl-Aspartate [cytosol]
   Genes: V3C99_005060

2667. Transport of IleGlnGlu, Extracellular (MAR10841)
   H+ [extracellular] + Isolecyl-Glutaminyl-Glutamate [extracellular] <=> H+ [cytosol] + Isolecyl-Glutaminyl-Glutamate [cytosol]
   Genes: V3C99_005060

2668. Transport of IleGlyArg, Extracellular (MAR10842)
   H+ [extracellular] + Isolecyl-Glycyl-Arginine [extracellular] <=> H+ [cytosol] + Isolecyl-Glycyl-Arginine [cytosol]
   Genes: V3C99_005060